G2E3 promotes heterochromatin formation by catalyzing ubiquitination of histone H3, leading to recruitment of SUV39H1 and/SUV39H2 (Human).
Organism: Homo sapiens
Type: Gene Ontology causal activity model
Gene products: CBX1, CBX5, G2E3, SUV39H1, SUV39H2

Activities in causal order:
1. histone H3K14 ubiquitin ligase activity, enabled by G2E3 [PMID 41094145]
   occurs in: pericentric heterochromatin [PMID 41094145]
   part of: heterochromatin formation [PMID 41094145]
   provides input for step 4 (SUV39H1 histone H3K14ub reader activity) [PMID 41094145]; step 2 (SUV39H2 histone H3K9me2/3 reader activity) [PMID 41094145]

2. histone H3K9me2/3 reader activity, enabled by SUV39H2 [PMID 41094145]
   occurs in: pericentric heterochromatin [PMID 41094145]
   part of: heterochromatin formation [PMID 41094145]
   directly positively regulates (+) step 3 (SUV39H2 histone H3K9 trimethyltransferase activity) [PMID 41094145]

3. histone H3K9 trimethyltransferase activity, enabled by SUV39H2 [PMID 10949293]
   occurs in: pericentric heterochromatin [PMID 41094145]
   part of: pericentric heterochromatin formation [PMID 41094145]
   provides input for step 7 (CBX5 histone H3K9me2/3 reader activity) [PMID 10949293]; step 6 (CBX1 histone H3K9me2/3 reader activity) [PMID 10949293]

4. histone H3K14ub reader activity, enabled by SUV39H1 [PMID 41094145]
   occurs in: pericentric heterochromatin [PMID 41094145]
   part of: heterochromatin formation [PMID 41094145]
   directly positively regulates (+) step 5 (SUV39H1 histone H3K9 trimethyltransferase activity) [PMID 41094145]

5. histone H3K9 trimethyltransferase activity, enabled by SUV39H1 [PMID 10949293]
   occurs in: pericentric heterochromatin [PMID 40440427]
   part of: pericentric heterochromatin formation [PMID 41094145]
   provides input for step 7 (CBX5 histone H3K9me2/3 reader activity) [PMID 10949293]; step 6 (CBX1 histone H3K9me2/3 reader activity) [PMID 10949293]

6. histone H3K9me2/3 reader activity, enabled by CBX1 [PMID 41094145]
   occurs in: heterochromatin [PMID 41094145]
   part of: heterochromatin formation [PMID 41094145]

7. histone H3K9me2/3 reader activity, enabled by CBX5 [PMID 19783980, PMID 21029866]
   occurs in: heterochromatin [PMID 40440427]
   part of: heterochromatin formation [PMID 19783980]